Complex: NuA4/Tip60-HAT complex
Species: Homo sapiens
Database: CORUM
Description: The NuA4 histone acetyltransferase (HAT) multisubunit complex is responsible for acetylation of histone H4 and H2A N-terminal tails in yeast. The NuA4/Tip60 HAT complex is highly conserved in eukaryotes playing primary roles in transcription, cellular response to DNA damage, and cell cycle control.
Functions: DNA binding; histone acetyltransferase activity; nucleus; DNA topological change; DNA repair; chromosome organization
Purification: affinity chromatography technology
Reference: PMID 12963728

Subunits (15):
- MORF4L1 (mortality factor 4 like 1): Mortality factor 4-like protein 1
- BRD8 (bromodomain containing 8): Bromodomain-containing protein 8
- DMAP1 (DNA methyltransferase 1 associated protein 1): DNA methyltransferase 1-associated protein 1
- MRGBP (MRG domain binding protein): MRG/MORF4L-binding protein
- MORF4L2 (mortality factor 4 like 2): Mortality factor 4-like protein 2
- RUVBL2 (RuvB like AAA ATPase 2): RuvB-like 2
- YEATS4 (YEATS domain containing 4): YEATS domain-containing protein 4
- TRRAP (transformation/transcription domain associated protein): Transformation/transcription domain-associated protein
- EP400 (E1A binding protein p400): E1A-binding protein p400
- KAT5 (lysine acetyltransferase 5): Histone acetyltransferase KAT5
- RUVBL1 (RuvB like AAA ATPase 1): RuvB-like 1
- EPC1 (enhancer of polycomb 1): Enhancer of polycomb homolog 1
- ACTL6A (actin like 6A): Actin-like protein 6A
- MEAF6 (MYST/Esa1 associated factor 6): Chromatin modification-related protein MEAF6
- ING3 (inhibitor of growth family member 3): Inhibitor of growth protein 3
